Increase, Mitochondrial ATP synthase antagonism leads to Decrease, Adenosine triphosphate pool
Key event relationship 2229, AOP-Wiki
Upstream event: Increase, Mitochondrial ATP synthase antagonism
Downstream event: Decrease, Adenosine triphosphate pool

Part of:
- Mitochondrial ATP synthase antagonism leading to growth inhibition (1) (AOP 290)
- Mitochondrial ATP synthase antagonism leading to growth inhibition (2) (AOP 291)